ADH4
Organism: Homo sapiens
Identifier: P08319
Protein name: All-trans-retinol dehydrogenase [NAD(+)] ADH4

Regulation collected from pathway and interaction resources:
1. PSIP1 (PC4 and SFRS1-interacting protein) activates ADH4 [SPIKE; PMID 15238362]
2. E2F4 (Transcription factor E2F4) regulates transcription of ADH4 [HTRIdb; PMID 17531812]

Intercellular roles and location: intracellular